Pathway: GMP biosynthesis via salvage pathway
Organism: Shigella boydii serotype 4 (strain Sb227)

Class: Purine metabolism

Sub-pathway: GMP from guanine
Step 1 of 1: Xanthine-guanine phosphoribosyltransferase, gene gpt (SBO_0244), UniProt Q325P8, EC 2.4.2.-, 2.4.2.22
  guanine + 5-phospho-alpha-D-ribose 1-diphosphate => GMP + diphosphate [RHEA:25424]
  xanthine + 5-phospho-alpha-D-ribose 1-diphosphate => XMP + diphosphate [RHEA:10800]
  hypoxanthine + 5-phospho-alpha-D-ribose 1-diphosphate => IMP + diphosphate [RHEA:17973]
  Cofactors: Mg(2+)
  Location: Cell inner membrane; Peripheral membrane protein
  Evidence for the pathway: by sequence model
